Pathway figure: This figure illustrates the proposed mechanistic pathway linking dietary polyphenols to activity quality
Paper: Targeting TGF-β–driven fibrotic, epigenetic remodeling and Bax/Bcl-2 through polyphenol–exercise synergy: molecular implications for biomechanical impairment and rehabilitation in cancer. Lin Liu, et al. Front Oncol. 2026 Apr 29;16(NA). PMC13168208, F1
Automatic matches of the figure's words to Homo sapiens gene names (unchecked): NFKB1, GABPA, NFE2L2, PRKAA1, PRKAA2, PRKAB1, PRKAB2, PRKAG1, PRKAG2, PRKAG3

Caption: This figure illustrates the proposed mechanistic pathway linking dietary polyphenols to activity quality. Polyphenol intake (e.g., curcumin, resveratrol, quercetin, anthocyanins) modulates intracellular signaling cascades, including attenuation of NF-κB–mediated inflammation, activation of Nrf2 antioxidant responses, support of AMPK signaling, preservation of mitochondrial function, and stabilization of Ca²+ handling. These molecular adaptations enhance excitation–contraction coupling, membrane integrity, and muscle–tendon force transmission. Improved tissue-level function subsequently optimizes neuromotor control, including motor unit stability and proprioceptive integration, ultimately contributing to enhanced coordination, efficiency, and injury resilience
